Kinetic measurements of one enzymatic reaction
Arabidopsis thaliana: adrenodoxin-NADP+ reductase (EC 1.18.1.6), MFDX1 (Q9M0V0), MFDR (Q8W3L1). Source: The plant biotin synthase reaction. Identification and characterization of essential mitochondrial accessory protein components (PMID 12714594).
  forward direction; cofactor FAD; recombinant; pH 8; Km(NADH) 0.001 M, concentration(Oxidized adrenal ferredoxin) 5e-07 M, concentration(unknown compound) 6e-08 M
Arabidopsis thaliana: adrenodoxin-NADP+ reductase (EC 1.18.1.6), MFDX1 (Q9M0V0), MFDR (Q8W3L1). Source: Identification and molecular characterization of mitochondrial ferredoxins and ferredoxin reductase from Arabidopsis (PMID 13677469).
  forward direction; recombinant; pH 7.4, 30 °C; Km(NADH) 0.000123 M

Reaction: NADH + H+ + Oxidized adrenal ferredoxin <-> NAD+ + Reduced adrenal ferredoxin (SABIO-RK)